Organism: Escherichia coli O157:H7 (strain EC4115 / EHEC)

Sub-pathway: ppGpp from GTP
Step 2 of 2: Guanosine-5'-triphosphate,3'-diphosphate pyrophosphatase, gene gppA (ECH74115_5212), UniProt B5YY27, EC 3.6.1.40
  guanosine 3'-diphosphate 5'-triphosphate + H2O = guanosine 3',5'-bis(diphosphate) + phosphate + H(+) [RHEA:13073]
  Function: Catalyzes the conversion of pppGpp to ppGpp. Guanosine pentaphosphate (pppGpp) is a cytoplasmic signaling molecule which together with ppGpp controls the 'stringent response', an adaptive process that allows bacteria to respond to amino acid starvation, resulting in the coordinated regulation of numerous cellular activities.
  Evidence for the pathway: by sequence model

Pathway: ppGpp biosynthesis (purine metabolism) in Escherichia coli O157:H7 (strain EC4115 / EHEC).
